Reaction: 1-hexadecanoyl-sn-glycero-3-phospho-(1D-myo-inositol) (MNXM1104719) + (9Z)-octadecenoyl-CoA (MNXM1364155) + H(+) (MNXM1) = CoA (MNXM727276) + {1-hexadecanoyl-2-[(Z)-octadec-9-enoyl]-sn-glycero-3-phospho}-1D-myo-inositol (MNXM735385)
Mass and charge balanced.

The same reaction in each source database:
- SABIO-RK: Oleoyl-CoA + 1-Palmitoyl-2-lysophosphatidylinositol = Coenzyme A + 1-Hexadecanoyl-2-(9Z-octadecenoyl)-sn-glycero-3-phospho-1'-myo-inositol

Names: 1-acylglycerol-3-phosphate O-acyltransferase
EC numbers: 2.3.1.51 (1-acylglycerol-3-phosphate O-acyltransferase)
Source identifiers: SABIO-RK 15633
MetaNetX MNXR195040
